Multiple inositol polyphosphate phosphatase 1 (gene MINPP1, UniProt Q9UNW1, HMDBP07395, locus 10q23); also called Inositol (1,3,4,5)-tetrakisphosphate 3-phosphatase, Ins(1,3,4,5)P(4) 3-phosphatase, 2,3-bisphosphoglycerate 3-phosphatase, 2,3-BPG phosphatase

Organism: Homo sapiens
Type: enzyme
EC: 3.1.3.62, 3.1.3.80
Location: Endoplasmic reticulum lumen
General function: Involved in acid phosphatase activity
Specific function: Acts as a phosphoinositide 5- and phosphoinositide 6-phosphatase and regulates cellular levels of inositol pentakisphosphate (InsP5) and inositol hexakisphosphate (InsP6). Also acts as a 2,3-bisphosphoglycerate 3-phosphatase, by mediating the dephosphorylation of 2,3-bisphosphoglycerate (2,3-BPG) to produce phospho-D-glycerate without formation of 3-phosphoglycerate. May play a role in bone development (endochondral ossification).
Domains: Acid_phosphat_A (PF00328)

Reactions:
myo-Inositol hexakisphosphate + Water = myo-inositol pentakisphosphate (mixed isomers) + Phosphate (experimental data)
reaction R03434 (experimental data)

Pathways:
Inositol phosphate metabolism (map00562); Inositol Phosphate Metabolism (SMP00462); Inositol phosphate metabolism (map00562)

Associated metabolites:
myo-Inositol 1,3,4,5-tetrakisphosphate; myo-Inositol 1,4,5-trisphosphate; Phosphate; Water; myo-Inositol hexakisphosphate; 2,3-Diphosphoglyceric acid; 2-Phospho-D-glyceric acid

Gene Ontology:
Biological process: polyphosphate metabolic process; bone mineralization
Cellular component: endoplasmic reticulum lumen; endoplasmic reticulum
Function: acid phosphatase activity; phosphoric ester hydrolase activity; phosphatase activity; hydrolase activity, acting on ester bonds; catalytic activity; hydrolase activity
Molecular function: phosphohistidine phosphatase activity; bisphosphoglycerate 3-phosphatase activity; inositol hexakisphosphate 2-phosphatase activity; inositol-1,3,4,5,6-pentakisphosphate 3-phosphatase activity; inositol-1,4,5,6-tetrakisphosphate 6-phosphatase activity; acid phosphatase activity

References:
PMID 15489334, PMID 11230166, PMID 15164054, PMID 12975309, PMID 16335952, PMID 9923613, PMID 10087200, PMID 11297621